A hypothesized model for nutrients signaling crosstalk with NO and ABA during seed germination
Control of Seed Germination and Plant Development by Carbon and Nitrogen Availability. Daniel Osuna, et al. Front Plant Sci. 2015;6:1023. PMC4649081, F1

A hypothesized model for nutrients signaling crosstalk with NO and ABA during seed germination. The figure highlights the action points of nitrate and glucose in NO and ABA signaling pathways controlling alleviation of seed dormancy and promotion of Arabidopsis seed germination. In the context of ABA-mediated inhibition of seedling establishment, NIA/NR- and AtNOA1-mediated pathways of NO biosynthesis function in an additive way. NO-deficient seedlings showed a higher basal and induced expression of ABA-responsive genes, conferring enhanced resistance to dehydration. In Arabidopsis, ABA 8′-hydroxylase encoded by CYP707A2 is implicated in NO-mediated ABA catabolism and seed dormancy break (). In the seed endosperm, group VII ERFs act as NO sensors and regulate ABI5 (ABSCISIC ACID INSENSITIVE 5), highlighting as molecular players in NO-ABA crosstalk during seed germination (). NO nitrosylates ABI5 as a regulator to control ABA hormone signaling through its degradation (). AtGLR1.1 is a component of the HXK1-independent ABA pathway and can be expressed in presence of a N source such as nitrate or amino acids (Glu or Gln), promoting seed germination (; ). NR, nitrate reductase; NO, nitric oxide; ABA, abscisic acid; GAs, gibberellins; GA3ox1 and GA3ox2, Gibberellic acid oxidase1 and 2; CYP707A2, Cytochrome P450 ABA 8′-hydroxylase; GLR1.1, putative glutamate receptor 1.1; TF, transcription factor.
